Candidate Homo sapiens genes, from OCR of the figure and alias matching: SUCO, GYPE, GYPC, NBEAL2, GPI, GNPDA1, CLTC, SLC4A1

Caption: Overview of different lipid classes and their synthesis pathways. The major classes of lipids (sterols, fatty acids (FAs), sphingolipids, and glycerophospholipids) important for this review are depicted with their chemical structure and the key steps of their synthesis pathway. Eicosanoids, such as arachidonic acid, are classified as a type of FAs. CDP = cytidine diphosphate; CoA = Coenzyme A; GPC = glycerophosphocholine; GPE = glycerophosphoethanolamine; GPS = glycerophosphoserine; HETE = hydroxyeicosatetraenoic acids; HMG = β-hydroxy-β-methylglutaryl; MUFAs = monounsaturated fatty acids; P = phosphate; PUFAs = polyunsaturated fatty acids; TCA = tricarboxylic acid
Paper: The Bidirectional Interplay of α-Synuclein with Lipids in the Central Nervous System and Its Implications for the Pathogenesis of Parkinson’s Disease. Kristina Battis, et al. Int J Mol Sci. 2023 Sep;24(17). PMC10487772, F2
Pathway figure: Different lipid classes and their synthesis pathways
